Organism: Bacillus licheniformis (strain ATCC 14580 / DSM 13 / JCM 2505 / CCUG 7422 / NBRC 12200 / NCIMB 9375 / NCTC 10341 / NRRL NRS-1264 / Gibson 46)

Sub-pathway: L-histidine from 5-phospho-alpha-D-ribose 1-diphosphate
Step 1 of 9: ATP phosphoribosyltransferase, gene hisG (BLi03737), UniProt Q65EF8, EC 2.4.2.17
  1-(5-phospho-beta-D-ribosyl)-ATP + diphosphate = 5-phospho-alpha-D-ribose 1-diphosphate + ATP [RHEA:18473]
  Location: Cytoplasm
  Function: Catalyzes the condensation of ATP and 5-phosphoribose 1-diphosphate to form N'-(5'-phosphoribosyl)-ATP (PR-ATP). Has a crucial role in the pathway because the rate of histidine biosynthesis seems to be controlled primarily by regulation of HisG enzymatic activity.
  Evidence for the pathway: by sequence model
Step 1 of 9: ATP phosphoribosyltransferase regulatory subunit, gene hisZ (BLi03738), UniProt Q65EF7
  Location: Cytoplasm
  Function: Required for the first step of histidine biosynthesis. May allow the feedback regulation of ATP phosphoribosyltransferase activity by histidine.
  Evidence for the pathway: by sequence model
Step 4 of 9: 1-(5-phosphoribosyl)-5-[(5-phosphoribosylamino)methylideneamino] imidazole-4-carboxamide isomerase, gene hisA (BLi03733), UniProt Q65EG2, EC 5.3.1.16
  1-(5-phospho-beta-D-ribosyl)-5-[(5-phospho-beta-D-ribosylamino)methylideneamino]imidazole-4-carboxamide = 5-[(5-phospho-1-deoxy-D-ribulos-1-ylimino)methylamino]-1-(5-phospho-beta-D-ribosyl)imidazole-4-carboxamide [RHEA:15469]
  Location: Cytoplasm
  Evidence for the pathway: by sequence model
Step 5 of 9: Imidazole glycerol phosphate synthase subunit HisF, gene hisF (BLi03732), UniProt Q65EG3, EC 4.3.2.10
  5-[(5-phospho-1-deoxy-D-ribulos-1-ylimino)methylamino]-1-(5-phospho-beta-D-ribosyl)imidazole-4-carboxamide + L-glutamine = D-erythro-1-(imidazol-4-yl)glycerol 3-phosphate + 5-amino-1-(5-phospho-beta-D-ribosyl)imidazole-4-carboxamide + L-glutamate + H(+) [RHEA:24793]
  Location: Cytoplasm
  Function: IGPS catalyzes the conversion of PRFAR and glutamine to IGP, AICAR and glutamate. The HisF subunit catalyzes the cyclization activity that produces IGP and AICAR from PRFAR using the ammonia provided by the HisH subunit.
  Evidence for the pathway: by sequence model
Step 5 of 9: Imidazole glycerol phosphate synthase subunit HisH, gene hisH (BLi03734), UniProt Q65EG1, EC 4.3.2.10, 3.5.1.2
  5-[(5-phospho-1-deoxy-D-ribulos-1-ylimino)methylamino]-1-(5-phospho-beta-D-ribosyl)imidazole-4-carboxamide + L-glutamine = D-erythro-1-(imidazol-4-yl)glycerol 3-phosphate + 5-amino-1-(5-phospho-beta-D-ribosyl)imidazole-4-carboxamide + L-glutamate + H(+) [RHEA:24793]
  L-glutamine + H2O = L-glutamate + NH4(+) [RHEA:15889]
  Location: Cytoplasm
  Evidence for the pathway: by sequence model
Step 6 of 9: Imidazoleglycerol-phosphate dehydratase, gene hisB (BLi03735), UniProt Q65EG0, EC 4.2.1.19
  D-erythro-1-(imidazol-4-yl)glycerol 3-phosphate = 3-(imidazol-4-yl)-2-oxopropyl phosphate + H2O [RHEA:11040]
  Location: Cytoplasm
  Evidence for the pathway: by sequence model
Step 7 of 9: Histidinol-phosphate aminotransferase, gene hisC (BLi02397), UniProt Q65I37, EC 2.6.1.9
  L-histidinol phosphate + 2-oxoglutarate = 3-(imidazol-4-yl)-2-oxopropyl phosphate + L-glutamate [RHEA:23744]
  Cofactors: pyridoxal 5'-phosphate
  Evidence for the pathway: by sequence model
Step 9 of 9: Histidinol dehydrogenase, gene hisD (BLi03736), UniProt Q65EF9, EC 1.1.1.23
  L-histidinol + 2 NAD(+) + H2O = L-histidine + 2 NADH + 3 H(+) [RHEA:20641]
  Cofactors: Zn(2+)
  Evidence for the pathway: by sequence model

Pathway: L-histidine biosynthesis (amino-acid biosynthesis) in Bacillus licheniformis (strain ATCC 14580 / DSM 13 / JCM 2505 / CCUG 7422 / NBRC 12200 / NCIMB 9375 / NCTC 10341 / NRRL NRS-1264 / Gibson 46).
